Ortholog: alpha-2,3/2,8 sialyltransferase
KEGG ortholog K12247
Symbol: cstII, cstI, cstIII
EC: 2.4.3.-
